Reaction: PMF [side 1] + Asn-Cys-Cys [side 1] = PMF [side 2] + Asn-Cys-Cys [side 2]
Mass and charge balanced. Transport between compartments.
Compounds:
- PMF (MNXM01; mnx:PMF), H, charge 1, SMILES [H+]
- Asn-Cys-Cys (MNXM744639; chebi:159642), C10H18N4O5S2, charge 0, SMILES NC(=O)C[C@H](N)C(=O)N[C@@H](CS)C(=O)N[C@@H](CS)C(=O)O

The same reaction in each source database:
- BiGG: H+ [cytosol] + Asparaginyl-Cysteinyl-Cysteine [cytosol] = H+ [extracellular] + Asparaginyl-Cysteinyl-Cysteine [extracellular]
- VMH: h [extracellular] + Asparaginyl-Cysteinyl-Cysteine [extracellular] => h [cytosol] + Asparaginyl-Cysteinyl-Cysteine [cytosol]

Names: Transport of AsnCysCys, Extracellular

Source identifiers: BiGG ASNCYSCYSt, VMH ASNCYSCYSt
MetaNetX MNXR154764
